MIR609 (Homo sapiens): relations recorded in Comparative Toxicogenomics Database

MIR609 is affected by benzo[a]pyrene [PMID 27901495]; sodium fluoride [PMID 26339601].